# adhesion G-protein coupled receptor D2
KEGG ortholog K08466
Symbol: ADGRD2, GPR144

[Functional classification]
KEGG Orthology (KO) > Brite Hierarchies > Protein families: metabolism > Peptidases and inhibitors
KEGG Orthology (KO) > Brite Hierarchies > Protein families: signaling and cellular processes > G protein-coupled receptors
Peptidases and inhibitors > Mixed peptidases > Family P2
G protein-coupled receptors > Adhesion receptor family > Others

[Genes in model organisms]
Homo sapiens (human): ADGRD2
Danio rerio (zebrafish): 101884238, adgrd2

[References]
Bjarnadottir TK et al. The human and mouse repertoire of the adhesion family of G-protein-coupled receptors. Genomics 84:23-33 (2004) PMID:15203201
